# acrAB

Organism: Escherichia coli K-12 MG1655
Source: RegulonDB 14.5
Location: 481254-485619, reverse strand
Promoter sequences: the transcription start is the capital letter

Genes in order:
1. acrA (b0463): multidrug efflux pump membrane fusion lipoprotein AcrA
2. acrB (b0462): multidrug efflux pump RND permease AcrB

Transcription units:
- acrB, from promoter acrBp, start -282 from acrB, sequence tcgtgcgcgcacgtctggaagaagggcttaatccaaacgctattttagtcccgcaacaggGcgtaacccgtacgccgcgtg. Weak evidence, PMID 29559967, 31964733, 30304479, 24043404.
- acrA, acrB, from promoter acrAp (sigma70), start -79 from acrA, sequence gttcgtgaatttacaggcgttagatttacatacatttgtgaatgtatgtaccatagcacgAcgataatataaacgcagcaa; activated by Rob, SoxS, MarA, DNA-binding transcriptional regulator PtrR-L-glutamine; repressed by PhoP-phosphorylated, AcrR, EnvR, MprA. Strong evidence, PMID 10858345, 11886757, 12791142, 8407802, 31271063, 35648476, 18567659, 20126629, 32385082, 17426813, 28644990, 29128373, 12889026, 20211899.
